# 2-dehydro-3-deoxy-D-pentonate aldolase
EC 4.1.2.28
Class: Lyases > Carbon-carbon lyases > Aldehyde-lyases
Systematic name: 2-dehydro-3-deoxy-D-pentonate glycolaldehyde-lyase (pyruvate-forming)
Also called: 2-keto-3-deoxy-D-pentonate aldolase; 3-deoxy-D-pentulosonic acid aldolase; 2-dehydro-3-deoxy-D-pentonate glycolaldehyde-lyase

Reaction
2-dehydro-3-deoxy-D-pentonate = pyruvate + glycolaldehyde

Reactions in KEGG
2-Dehydro-3-deoxy-D-xylonate <=> Pyruvate + Glycolaldehyde (R01782)

Substrates
2-dehydro-3-deoxy-D-pentonate

Products
pyruvate; glycolaldehyde

Pathways
Pentose and glucuronate interconversions (map00040)
Metabolic pathways (map01100)

Orthologs
2-dehydro-3-deoxy-D-pentonate aldolase (yjhH, yagE, K22397): E. coli yagE, yjhH

History
EC 4.1.2.28 created 1976

References
Dahms AS. 3-Deoxy-D-pentulosonic acid aldolase and its role in a new pathway of D-xylose degradation. Biochem Biophys Res Commun 60:1433-9 (1974) PMID:4423285
Dahms AS and Donald A. 2-Keto-3-deoxy-d-xylonate aldolase (3-deoxy-d-pentulosonic acid aldolase). Methods Enzymol 90 Pt E:269-72 (1982) PMID:7154955
